Organism: Mycobacterium bovis (strain BCG / Pasteur 1173P2)

Sub-pathway: L-histidine from 5-phospho-alpha-D-ribose 1-diphosphate
Step 1 of 9: ATP phosphoribosyltransferase, gene hisG (BCG_2138c), UniProt A1KKG4, EC 2.4.2.17
  1-(5-phospho-beta-D-ribosyl)-ATP + diphosphate = 5-phospho-alpha-D-ribose 1-diphosphate + ATP [RHEA:18473]
  Cofactors: Mg(2+)
  Regulation: Feedback inhibited by histidine.
  Location: Cytoplasm
  Evidence for the pathway: by sequence model
Step 2 of 9: Phosphoribosyl-ATP pyrophosphatase, gene hisE (BCG_2139c), UniProt A1KKG5, EC 3.6.1.31
  1-(5-phospho-beta-D-ribosyl)-ATP + H2O = 1-(5-phospho-beta-D-ribosyl)-5'-AMP + diphosphate + H(+) [RHEA:22828]
  Location: Cytoplasm
  Evidence for the pathway: by sequence model
Step 3 of 9: Phosphoribosyl-AMP cyclohydrolase, gene hisI (BCG_1644), UniProt A1KJ22, EC 3.5.4.19
  1-(5-phospho-beta-D-ribosyl)-5'-AMP + H2O = 1-(5-phospho-beta-D-ribosyl)-5-[(5-phospho-beta-D-ribosylamino)methylideneamino]imidazole-4-carboxamide [RHEA:20049]
  Cofactors: Mg(2+), Zn(2+)
  Location: Cytoplasm
  Function: Catalyzes the hydrolysis of the adenine ring of phosphoribosyl-AMP.
  Evidence for the pathway: by sequence model
Step 4 of 9: Phosphoribosyl isomerase A, gene priA (BCG_1641), UniProt A1KJ19, EC 5.3.1.16, 5.3.1.24
  1-(5-phospho-beta-D-ribosyl)-5-[(5-phospho-beta-D-ribosylamino)methylideneamino]imidazole-4-carboxamide = 5-[(5-phospho-1-deoxy-D-ribulos-1-ylimino)methylamino]-1-(5-phospho-beta-D-ribosyl)imidazole-4-carboxamide [RHEA:15469]
  N-(5-phospho-beta-D-ribosyl)anthranilate = 1-(2-carboxyphenylamino)-1-deoxy-D-ribulose 5-phosphate [RHEA:21540]
  Location: Cytoplasm
  Evidence for the pathway: by sequence model
Step 5 of 9: Imidazole glycerol phosphate synthase subunit HisF, gene hisF (BCG_1643), UniProt A1KJ21, EC 4.3.2.10
  5-[(5-phospho-1-deoxy-D-ribulos-1-ylimino)methylamino]-1-(5-phospho-beta-D-ribosyl)imidazole-4-carboxamide + L-glutamine = D-erythro-1-(imidazol-4-yl)glycerol 3-phosphate + 5-amino-1-(5-phospho-beta-D-ribosyl)imidazole-4-carboxamide + L-glutamate + H(+) [RHEA:24793]
  Location: Cytoplasm
  Function: IGPS catalyzes the conversion of PRFAR and glutamine to IGP, AICAR and glutamate. The HisF subunit catalyzes the cyclization activity that produces IGP and AICAR from PRFAR using the ammonia provided by the HisH subunit.
  Evidence for the pathway: by sequence model
Step 6 of 9: Imidazoleglycerol-phosphate dehydratase, gene hisB (BCG_1639), UniProt A1KJ17, EC 4.2.1.19
  D-erythro-1-(imidazol-4-yl)glycerol 3-phosphate = 3-(imidazol-4-yl)-2-oxopropyl phosphate + H2O [RHEA:11040]
  Location: Cytoplasm
  Evidence for the pathway: by sequence model
Step 7 of 9: Histidinol-phosphate aminotransferase, gene hisC (BCG_1638), UniProt A1KJ16, EC 2.6.1.9
  L-histidinol phosphate + 2-oxoglutarate = 3-(imidazol-4-yl)-2-oxopropyl phosphate + L-glutamate [RHEA:23744]
  Cofactors: pyridoxal 5'-phosphate
  Evidence for the pathway: by sequence model

Pathway: L-histidine biosynthesis (amino-acid biosynthesis) in Mycobacterium bovis (strain BCG / Pasteur 1173P2).
